lipoprotein N-acylation transferase system protein
KEGG ortholog K27958
Symbol: lnsB
EC: 2.3.1.-
